MNXR105805: Y+LAT2 Utilized transport

Reaction: L-asparagine [side 1] + Na(+) [side 2] + L-homoserine [side 2] = L-asparagine [side 2] + Na(+) [side 1] + L-homoserine [side 1]
Mass and charge balanced. Transport between compartments.

The same reaction in each source database:
- BiGG r1893 (Y+LAT2 Utilized transport): L-Homoserine [cytosol] + Sodium [cytosol] + L-Asparagine [extracellular] = L-Asparagine [cytosol] + L-Homoserine [extracellular] + Sodium [extracellular]
- VMH r1893: Sodium [extracellular] + L-asparagine [cytosol] + L-homoserine [extracellular] => Sodium [cytosol] + L-asparagine [extracellular] + L-homoserine [cytosol]
